MNXR123374: reaction in the MetaNetX namespace

Reaction: a 7,8-dihydrofolate (MNXM1101092) + GDP (MNXM1103285) + a reduced two electron carrier (MNXM36) + a 5-carboxymethylaminomethyluridine34 in tRNA (MNXM729134) + phosphate (MNXM9) = GTP (MNXM1103553) + a 5,10-methylenetetrahydrofolate (MNXM162297) + a uridine34 in tRNA (MNXM22235) + glycine (MNXM29) + Acceptor (MNXM8975) + H2O (WATER)
Not balanced or not checked.

The same reaction in each source database:
- MetaCyc RXN0-7068: a uridine34 in tRNA + GTP + a 5,10-methylenetetrahydrofolate + glycine + H2O + an oxidized electron carrier => a 5-carboxymethylaminomethyluridine34 in tRNA + GDP + phosphate + a 7,8-dihydrofolate + H+ + a reduced two electron carrier
- ModelSEED rxn47418: H2O + Glycine + GTP + Acceptor + METHYLENE-THF-GLU-N + tRNA-uridine34 = Phosphate + GDP + 2 H+ + 5-carbo-me-ami-me-ur-34-tRNALeu + Donor-H2 + DIHYDROFOLATE-GLU-N
